tacrolimus
Type: synthetic organic, approved drug

Targets:
- FKBP prolyl isomerase 1A [FKBP1A] (inhibitor, inhibition, selective; pKi 9.4; human; PMID 9857082)
- TRPM8 [TRPM8] (activator, agonist; pEC50 4.8; human; PMID 30545944)